A KEGG ortholog group

[Pathways]
- Renin-angiotensin system (map04614)
- African trypanosomiasis (map05143)

[Functional classification]
- KEGG Orthology (KO) > Brite Hierarchies > Protein families: metabolism > Peptidases and inhibitors
- Enzymes > 3. Hydrolases > 3.4  Acting on peptide bonds (peptidases) > 3.4.24  Metalloendopeptidases > 3.4.24.15  this ortholog
- Peptidases and inhibitors > Metallo peptidases > Family M3

Name of this ortholog: thimet oligopeptidase
KEGG ortholog K01392
Symbol: THOP1
EC: 3.4.24.15

[Genes in model organisms]
- Homo sapiens (human): THOP1
- Mus musculus (house mouse): Thop1
- Arabidopsis thaliana (thale cress): AT1G67690
- Rattus norvegicus (rat): Thop1
- Danio rerio (zebrafish): thop1
- Oryza sativa japonica (Japanese rice): 4325012

[References]
- Pierotti A et al. Molecular cloning and primary structure of rat testes metalloendopeptidase EC 3.4.24.15. Biochemistry 29:10323-9 (1990) PMID:2261476
- Vincent B et al. Purification and characterization of human endopeptidase 3.4.24.16. Comparison with the porcine counterpart indicates a unique cleavage site on neurotensin. Brain Res 709:51-8 (1996) PMID:8869556
